Pathway: tetrahydrofolate interconversion
Organism: Stenotrophomonas maltophilia (strain R551-3)

Class: One-carbon metabolism

Member: Serine hydroxymethyltransferase, gene glyA (Smal_0573), UniProt B4SJB0, EC 2.1.2.1
  (6R)-5,10-methylene-5,6,7,8-tetrahydrofolate + glycine + H2O = (6S)-5,6,7,8-tetrahydrofolate + L-serine [RHEA:15481]
  Cofactors: pyridoxal 5'-phosphate
  Location: Cytoplasm
  Function: Catalyzes the reversible interconversion of serine and glycine with tetrahydrofolate (THF) serving as the one-carbon carrier. This reaction serves as the major source of one-carbon groups required for the biosynthesis of purines, thymidylate, methionine, and other important biomolecules. Also exhibits THF-independent aldolase activity toward beta-hydroxyamino acids, producing glycine and aldehydes, via a retro-aldol mechanism.
  Evidence for the pathway: by sequence model
